Caption: Inherited susceptibility genes in the pathway of acute lung injury (ALI) risk and outcomes. GE denotes genotypes affecting exposures (such as risk for developing sepsis or trauma); GD denotes genotypes affecting disease risk for a given exposure; Go denotes genotypes affecting outcomes of established ALI; and GP and GT denote genotypes affecting response to chemoprevention and treatments. Adapted from Rebbeck [11].
Paper: Genetic epidemiology of acute lung injury: choosing the right candidate genes is the first step. Jason D Christie. Crit Care. 2004;8(6):411-413. PMC1065050, F1
Pathway figure: Inherited susceptibility genes in the pathway of acute lung injury (ALI) risk and outcomes
